MNXR123778: arachidonate 5-lipoxygenase

Reaction: 4(S)-hydroperoxy-17(S)-hydroxydocosahexaenoic acid (MNXM1094589) = H(+) (MNXM1) + (17S)-hydroxy-(4Z,7Z,10Z,13Z,15E,19Z)-docosahexaenoate (MNXM33737) + O2 (MNXM735438)
Mass and charge balanced.
EC numbers: 1.13.11.34 (arachidonate 5-lipoxygenase)

The same reaction in each source database:
- MetaCyc RXN66-512: 17(S)-HDoHE + dioxygen => (4S,17S)-17-hydroxy-4-hydroperoxydocosahexaenoate
- ModelSEED rxn48019: O2 + (4Z,7Z,10Z,13Z,15E,17S,19Z)-17-hydroxydocosa-4,7,10,13,15,19-hexaenoate = (4S,5E,7Z,10Z,13Z,15E,17S,19Z)-4-hydroperoxy-17-hydroxydocosa-5,7,10,13,15,19-hexaenoate
